# BUB1-BUB3 complex

Organism: Homo sapiens

## Subunits
Mitotic checkpoint serine/threonine-protein kinase BUB1 (BUB1, UniProt O43683), EC 2.7.11.1. Serine/threonine-protein kinase that performs 2 crucial functions during mitosis:it is essential for spindle-assembly checkpoint signaling and for correct chromosome alignment. Has a key role in the assembly of checkpoint proteins at the kinetochore, being required for the subsequent localization of CENPF, BUB1B, CENPE and MAD2L1. Required for the kinetochore localization of PLK1. Plays an important role in defining SGOL1 localization and thereby affects sister chromatid cohesion. Acts as a substrate for anaphase-promoting complex or cyclosome (APC/C) in complex with its activator CDH1 (APC/C-Cdh1). Necessary for ensuring proper chromosome segregation and binding to BUB3 is essential for this function. Can regulate chromosome segregation in a kinetochore-independent manner. Can phosphorylate BUB3. The BUB1-BUB3 complex plays a role in the inhibition of APC/C when spindle-assembly checkpoint is activated and inhibits the ubiquitin ligase activity of APC/C by phosphorylating its activator CDC20. This complex can also phosphorylate MAD1L1. Kinase activity is essential for inhibition of APC/CCDC20 and for chromosome alignment but does not play a major role in the spindle-assembly checkpoint activity. Mediates cell death in response to chromosome missegregation and acts to suppress spontaneous tumorigenesis
Mitotic checkpoint protein BUB3 (BUB3, UniProt O43684). Has a dual function in spindle-assembly checkpoint signaling and in promoting the establishment of correct kinetochore-microtubule (K-MT) attachments. Promotes the formation of stable end-on bipolar attachments. Necessary for kinetochore localization of BUB1. Regulates chromosome segregation during oocyte meiosis. The BUB1/BUB3 complex plays a role in the inhibition of anaphase-promoting complex or cyclosome (APC/C) when spindle-assembly checkpoint is activated and inhibits the ubiquitin ligase activity of APC/C by phosphorylating its activator CDC20. This complex can also phosphorylate MAD1L1.